SP100 (SP100 nuclear antigen)
Signalling relations curated in SPIKE. Organism: Homo sapiens.

- Member of: PML-NB  (complex)
- Upstream: ATM regulates (effect not stated) SP100 by phosphorylation [Bennetzen 2010, PMID 20164059]
- Interacts with: CASP8AP2 [PMID 17245429]; SNIP1 (Y2H) [PMID 15231748]; UBE2I (Y2H) [PMID 20936779]; SUMO1 (IP) [PMID 16189514]; CBX3 (IP) [PMID 16713569]; ETS1 (IP) [PMID 16189514]; ARID3A [PMID 10921892, 15017387]; CBX5 (IP) [PMID 16189514]